Fluorouracil (part 3 of 8)
Homo sapiens, Comparative Toxicogenomics Database, MeSH D005472

- TP53 protein affects the reaction [Fluorouracil results in increased expression of CNK mRNA] (PMID 15016801)
- COCH protein affects the susceptibility to Fluorouracil (PMID 16217747)
- COL3A1 protein affects the susceptibility to Fluorouracil (PMID 16217747)
- COL4A2 protein affects the susceptibility to Fluorouracil (PMID 15352031)
- COL5A2 protein affects the susceptibility to Fluorouracil (PMID 16217747)
- COL6A3 protein affects the susceptibility to Fluorouracil (PMID 16217747)
- TP53 protein affects the reaction [Fluorouracil results in decreased expression of COL6A3 mRNA] (PMID 15016801)
- TP53 protein affects the reaction [Fluorouracil results in decreased expression of CP mRNA] (PMID 15016801)
- CPD protein affects the susceptibility to Fluorouracil (PMID 16217747)
- TP53 protein affects the reaction [Fluorouracil results in decreased expression of CPD mRNA] (PMID 15016801)
- CPE protein affects the susceptibility to Fluorouracil (PMID 15352031)
- CPT1A protein affects the susceptibility to Fluorouracil (PMID 15548681)
- CRABP1 protein affects the susceptibility to Fluorouracil (PMID 15352031)
- CRIM1 protein affects the susceptibility to Fluorouracil (PMID 15352031)
- CRK protein affects the susceptibility to Fluorouracil (PMID 16217747)
- TP53 protein affects the reaction [Fluorouracil results in decreased expression of CRYGS mRNA] (PMID 15016801)
- TP53 protein affects the reaction [Fluorouracil results in decreased expression of CRYL1 mRNA] (PMID 15016801)
- TP53 protein inhibits the reaction [Fluorouracil results in decreased expression of CRYZ mRNA] (PMID 17982676)
- TP53 protein affects the reaction [Fluorouracil results in decreased expression of CSE1L mRNA] (PMID 15016801)
- CSF1 protein affects the susceptibility to Fluorouracil (PMID 16217747)
- CSRP1 protein affects the susceptibility to Fluorouracil (PMID 16217747)
- CST7 protein affects the susceptibility to Fluorouracil (PMID 15352031)
- CSTF3 protein affects the susceptibility to Fluorouracil (PMID 15331170)
- CTBP2 protein affects the susceptibility to [Fluorouracil co-treated with Irinotecan analog] (PMID 18927307)
- [Fluorouracil co-treated with Irinotecan] results in decreased expression of CTBP2 mRNA (PMID 16391804)
- CTNND2 mRNA affects the susceptibility to [Paclitaxel co-treated with Fluorouracil co-treated with Doxorubicin co-treated with Cyclophosphamide] (PMID 16896004)
- CA 074 methyl ester inhibits the reaction [Fluorouracil results in increased cleavage of CTSB protein] (PMID 19816940)
- CTSH protein affects the susceptibility to Fluorouracil (PMID 15352031)
- CUTC protein affects the susceptibility to Fluorouracil (PMID 16217747)
- TP53 protein affects the reaction [Fluorouracil results in decreased expression of CUTC mRNA] (PMID 15016801)
- 3-(4-methylphenylsulfonyl)-2-propenenitrile inhibits the reaction [Fluorouracil results in increased expression of CXCL8 mRNA] (PMID 35147423)
- 3-(4-methylphenylsulfonyl)-2-propenenitrile inhibits the reaction [Fluorouracil results in increased secretion of CXCL8 protein] (PMID 35147423)
- alpha-cyano-(3,4-dihydroxy)-N-benzylcinnamide inhibits the reaction [Fluorouracil results in increased expression of CXCL8 mRNA] (PMID 35147423)
- SB 203580 inhibits the reaction [Fluorouracil results in increased expression of CXCL8 mRNA] (PMID 35147423)
- SB 203580 inhibits the reaction [Fluorouracil results in increased secretion of CXCL8 protein] (PMID 35147423)
- CXCR1 gene SNP affects the susceptibility to [Oxaliplatin co-treated with Fluorouracil] (PMID 16098254)
- TP53 protein affects the reaction [Fluorouracil results in decreased expression of CYC1 mRNA] (PMID 15016801)
- [[Chlorpyrifos co-treated with decamethrin co-treated with polymarcine co-treated with Glyphosate] results in decreased susceptibility to Fluorouracil] which results in decreased expression of CYCS mRNA (PMID 32800223)
- CYFIP2 protein affects the susceptibility to Fluorouracil (PMID 16217747)
- TP53 protein affects the reaction [Fluorouracil results in increased expression of CYFIP2 mRNA] (PMID 15016801)
- TP53 protein promotes the reaction [Fluorouracil results in increased expression of CYFIP2 mRNA] (PMID 17982676)
- CYLD protein results in increased susceptibility to Fluorouracil (PMID 21109933)
- CYP2A6 protein results in increased chemical synthesis of Fluorouracil (PMID 11376561, 18212800)
- CYP51A1 protein affects the susceptibility to Fluorouracil (PMID 16217747)
- CYP51A1P2 protein affects the susceptibility to Fluorouracil (PMID 16217747)
- DBNDD2 protein affects the susceptibility to Fluorouracil (PMID 16217747)
- DCC protein results in increased susceptibility to [Fluorouracil co-treated with Levamisole] (PMID 15148649)
- TP53 protein affects the reaction [Fluorouracil results in decreased expression of DCK mRNA] (PMID 15016801)
- TP53 protein affects the reaction [Fluorouracil results in decreased expression of DCLK1 mRNA] (PMID 15016801)
- TP53 protein affects the reaction [Fluorouracil results in decreased expression of DCXR mRNA] (PMID 15016801)
- DDAH2 protein affects the susceptibility to Fluorouracil (PMID 16217747)
- DDB2 protein affects the susceptibility to Fluorouracil (PMID 15331170)
- TP53 protein promotes the reaction [Fluorouracil results in increased expression of DDB2 mRNA] (PMID 17982676)
- DIABLO protein results in increased susceptibility to Fluorouracil (PMID 18031615)
- TP53 protein affects the reaction [Fluorouracil results in decreased expression of DIMT1 mRNA] (PMID 15016801)
- DKK1 protein affects the susceptibility to Fluorouracil (PMID 15352031, 16217747)
- TP53 protein affects the reaction [Fluorouracil results in decreased expression of DLC1 mRNA] (PMID 15016801)
- DLG1 protein affects the susceptibility to [Fluorouracil co-treated with Irinotecan analog] (PMID 18927307)
- TP53 protein affects the reaction [Fluorouracil results in decreased expression of DLK1 mRNA] (PMID 15016801)
- DPAGT1 protein affects the susceptibility to Fluorouracil (PMID 16217747)
- DPY19L1 protein affects the susceptibility to Fluorouracil (PMID 16217747)
- Camptothecin inhibits the reaction [Fluorouracil results in increased expression of DPYD mRNA] (PMID 16568373)
- [Cisplatin co-treated with Fluorouracil] results in decreased expression of DPYD mRNA (PMID 15737843)
- Cisplatin inhibits the reaction [Fluorouracil results in increased expression of DPYD mRNA] (PMID 16568373)
- [Docetaxel co-treated with Fluorouracil] results in decreased expression of DPYD mRNA (PMID 16557585)
- Docetaxel inhibits the reaction [Fluorouracil results in increased activity of DPYD protein] (PMID 16557585)
- DPYD affects the metabolism of Fluorouracil (PMID 11148247)
- DPYD gene mutant form results in increased susceptibility to Fluorouracil (PMID 9470816)
- DPYD gene polymorphism affects the susceptibility to Fluorouracil (PMID 17121937, 18299612, 18443386)
- DPYD gene polymorphism results in decreased metabolism of Fluorouracil (PMID 15591715, 18443386)
- DPYD gene polymorphism results in increased susceptibility to Fluorouracil (PMID 17064846, 19104657)
- DPYD gene SNP affects the susceptibility to Fluorouracil (PMID 17046731)
- DPYD intron polymorphism affects the susceptibility to Fluorouracil (PMID 15858133)
- DPYD mRNA affects the susceptibility to Fluorouracil (PMID 18986760)
- DPYD mRNA results in decreased susceptibility to Fluorouracil (PMID 15246190, 18383874)
- DPYD mRNA results in increased susceptibility to Fluorouracil (PMID 15239142)
- DPYD promoter modified form affects the susceptibility to Fluorouracil (PMID 16361556)
- DPYD protein affects the degradation of Fluorouracil (PMID 15858133)
- DPYD protein affects the metabolism of Fluorouracil (PMID 15930747, 18600527)
- DPYD protein affects the susceptibility to Fluorouracil (PMID 10099659, 12635664, 15017333)
- DPYD protein affects the susceptibility to [Fluorouracil co-treated with Epirubicin] (PMID 16646564)
- DPYD protein mutant form affects the susceptibility to Fluorouracil (PMID 12562666)
- DPYD protein mutant form results in decreased metabolism of Fluorouracil (PMID 16033824)
- DPYD protein results in decreased susceptibility to Fluorouracil (PMID 14689231, 15890242, 15949589)
- DPYD protein results in increased degradation of Fluorouracil (PMID 17046731)
- DPYD protein results in increased metabolism of Fluorouracil (PMID 15591715, 15993511, 16033824)
- DPYD results in increased susceptibility to [Fluorouracil co-treated with gimeracil] (PMID 12044515)
- Fluorouracil inhibits the reaction [Docetaxel results in increased expression of DPYD protein] (PMID 16557585)
- gimeracil affects the reaction [DPYD protein results in increased susceptibility to Fluorouracil] (PMID 15993511)
- gimeracil inhibits the reaction [DPYD protein results in decreased susceptibility to Fluorouracil] (PMID 15949589)
- gimeracil inhibits the reaction [DPYD protein results in increased degradation of Fluorouracil] (PMID 19093184)
- gimeracil inhibits the reaction [DPYD protein results in increased metabolism of Fluorouracil] (PMID 15993511)
- [Leucovorin co-treated with Fluorouracil] results in decreased activity of DPYD protein (PMID 7503095)
- TP53 protein promotes the reaction [Fluorouracil results in increased expression of DRAM1 mRNA] (PMID 17982676)
- DRD5 mRNA results in increased susceptibility to [Leucovorin co-treated with Fluorouracil co-treated with Irinotecan] (PMID 17327601)
- DST protein affects the susceptibility to Fluorouracil (PMID 16217747)
- DTYMK affects the susceptibility to Fluorouracil (PMID 15067352)
- TP53 protein affects the reaction [Fluorouracil results in decreased expression of DTYMK mRNA] (PMID 15016801)
- TP53 protein affects the reaction [Fluorouracil results in increased expression of DUSP14 mRNA] (PMID 15016801)
- TP53 protein affects the reaction [Fluorouracil results in increased expression of DUSP5 mRNA] (PMID 15016801)
- DUT protein results in decreased susceptibility to Fluorouracil (PMID 19015155)
- E2F3 mRNA affects the susceptibility to [Paclitaxel co-treated with Fluorouracil co-treated with Doxorubicin co-treated with Cyclophosphamide] (PMID 16896004)
- Fluorouracil promotes the reaction [E2F4 protein binds to UBE2C promoter] (PMID 27129209)
- TP53 protein affects the reaction [Fluorouracil promotes the reaction [E2F4 protein binds to UBE2C promoter]] (PMID 27129209)
- EBP protein affects the susceptibility to Fluorouracil (PMID 15548681, 16217747)
- ECHDC3 protein affects the susceptibility to Fluorouracil (PMID 16217747)
- TP53 protein promotes the reaction [Fluorouracil results in decreased expression of ECT2 mRNA] (PMID 17982676)
- EDIL3 protein affects the susceptibility to Fluorouracil (PMID 16217747)
- EDNRA protein affects the susceptibility to Fluorouracil (PMID 17032313)
- TP53 protein inhibits the reaction [Fluorouracil results in increased expression of EEF1A1 mRNA] (PMID 17982676)
- EFHD1 protein affects the susceptibility to Fluorouracil (PMID 16217747)
- EFNB2 protein affects the susceptibility to Fluorouracil (PMID 15352031, 16217747)
- EGF protein inhibits the reaction [Fluorouracil results in decreased expression of MT2A protein] (PMID 28507149)
- EGF protein inhibits the reaction [Fluorouracil results in increased cleavage of PARP1 protein] (PMID 28507149)
- EGF protein inhibits the reaction [Fluorouracil results in increased expression of XAF1 mRNA] (PMID 28507149)
- EGF protein inhibits the reaction [Fluorouracil results in increased expression of XAF1 protein] (PMID 28507149)
- [Fluorouracil co-treated with EGF protein] results in increased expression of MT2A mRNA (PMID 28507149)
- MT2A protein affects the reaction [EGF protein inhibits the reaction [Fluorouracil results in increased cleavage of PARP1 protein]] (PMID 28507149)
- MT2A protein affects the reaction [EGF protein inhibits the reaction [Fluorouracil results in increased expression of XAF1 protein]] (PMID 28507149)
- [Cisplatin co-treated with Fluorouracil] results in decreased expression of EGFR mRNA (PMID 15737843)
- EGFR gene polymorphism affects the susceptibility to [Oxaliplatin co-treated with Fluorouracil] (PMID 16098254)
- EGFR gene polymorphism results in decreased susceptibility to Fluorouracil (PMID 19217205)
- EGFR protein affects the susceptibility to [Cyclophosphamide co-treated with Doxorubicin co-treated with Fluorouracil] (PMID 15981280)
- EGFR protein affects the susceptibility to Fluorouracil (PMID 16836928, 17169374)
- EGFR results in increased susceptibility to [Cisplatin co-treated with Docetaxel co-treated with Fluorouracil] (PMID 21947696)
- Fluorouracil promotes the reaction [Curcumin results in decreased expression of EGFR protein] (PMID 17918158)
- Fluorouracil promotes the reaction [Curcumin results in decreased phosphorylation of and results in decreased activity of EGFR protein] (PMID 17918158)
- Fluorouracil results in decreased phosphorylation of and results in decreased activity of EGFR protein (PMID 17918158)
- TP53 protein affects the reaction [Fluorouracil results in decreased expression of EGFR protein] (PMID 17982676)
- EGR1 protein affects the reaction [Fluorouracil results in increased expression of THBS1 mRNA] (PMID 18757417)
- EGR1 protein affects the reaction [Fluorouracil results in increased expression of THBS1 protein] (PMID 18757417)
- Fluorouracil promotes the reaction [EGR1 protein binds to THBS1 promoter] (PMID 18757417)
- SB 203580 inhibits the reaction [Fluorouracil results in increased expression of EGR1 mRNA] (PMID 18757417)
- SB 203580 inhibits the reaction [Fluorouracil results in increased expression of EGR1 protein] (PMID 18757417)
- EHD2 protein affects the susceptibility to Fluorouracil (PMID 16217747)
- TP53 protein affects the reaction [Fluorouracil results in decreased expression of EHF mRNA] (PMID 15016801)
- TP53 protein affects the reaction [Fluorouracil results in decreased expression of EIF4E mRNA] (PMID 15016801)
- TP53 protein affects the reaction [Fluorouracil results in decreased expression of EIPR1 mRNA] (PMID 15016801)
- ELOVL5 protein affects the susceptibility to Fluorouracil (PMID 16217747)
- EML2 mRNA results in increased susceptibility to [Leucovorin co-treated with Fluorouracil co-treated with Irinotecan] (PMID 17327601)
- ENAH protein affects the susceptibility to Fluorouracil (PMID 16217747)
- ENOSF1 protein affects the susceptibility to Fluorouracil (PMID 15548681)
- ENOSF1 protein results in decreased susceptibility to Fluorouracil (PMID 18357371)
- ENTREP3 protein affects the susceptibility to Fluorouracil (PMID 16217747)
- Fluorouracil promotes the reaction [EP300 protein binds to UBE2C promoter] (PMID 27129209)
- TP53 protein affects the reaction [Fluorouracil results in decreased expression of EP400 mRNA] (PMID 15016801)
- TP53 protein affects the reaction [Fluorouracil results in increased expression of EPHA2 mRNA] (PMID 15016801)
- EPHX1 protein affects the susceptibility to Fluorouracil (PMID 16217747)
- EPO protein results in increased susceptibility to Fluorouracil (PMID 16103069)
- 2-(4-morpholinyl)-8-phenyl-4H-1-benzopyran-4-one inhibits the reaction [ERBB2 results in decreased susceptibility to Fluorouracil] (PMID 21712253)
- 3-(4-methylphenylsulfonyl)-2-propenenitrile inhibits the reaction [ERBB2 results in decreased susceptibility to Fluorouracil] (PMID 21712253)
- [Apigenin co-treated with Fluorouracil] results in decreased expression of ERBB2 protein (PMID 19885610)
- [Cisplatin co-treated with Fluorouracil] results in decreased expression of ERBB2 mRNA (PMID 15737843)
- Curcumin promotes the reaction [Fluorouracil results in decreased phosphorylation of and results in decreased expression of and results in decreased activity of ERBB2 protein] (PMID 17918158)
- ERBB2 mRNA alternative form affects the susceptibility to Fluorouracil (PMID 36639866)
- ERBB2 mRNA results in decreased susceptibility to Fluorouracil (PMID 18337622)
- ERBB2 protein affects the susceptibility to [Cyclophosphamide co-treated with pirarubicin co-treated with Fluorouracil] (PMID 15940066)
- ERBB2 protein affects the susceptibility to [Fluorouracil co-treated with Doxorubicin co-treated with Cyclophosphamide] (PMID 9816327)
- ERBB2 protein affects the susceptibility to [Fluorouracil co-treated with Epirubicin co-treated with Cyclophosphamide] (PMID 16446318, 16682728)
- ERBB2 results in decreased susceptibility to Fluorouracil (PMID 21712253)
- Fluorouracil results in decreased expression of and results in decreased phosphorylation of and results in decreased activity of ERBB2 protein (PMID 17918158)
- Fluorouracil promotes the reaction [Curcumin results in decreased expression of and results in decreased phosphorylation of and results in decreased activity of ERBB3 protein] (PMID 17918158)
- Fluorouracil results in decreased expression of and results in decreased phosphorylation of and results in decreased activity of ERBB3 protein (PMID 17918158)
- ERBB4 mRNA affects the susceptibility to [Paclitaxel co-treated with Fluorouracil co-treated with Doxorubicin co-treated with Cyclophosphamide] (PMID 16896004)
- [Cisplatin co-treated with Fluorouracil] results in decreased expression of ERCC1 mRNA (PMID 15737843)
- ERCC1 gene polymorphism affects the susceptibility to [Fluorouracil co-treated with Oxaliplatin] (PMID 15213713, 18448328)
- ERCC1 gene SNP affects the susceptibility to [Fluorouracil co-treated with Leucovorin co-treated with Oxaliplatin] (PMID 17401013)
- ERCC1 gene SNP results in increased susceptibility to [Cisplatin co-treated with Fluorouracil] (PMID 21286668)
- ERCC1 mRNA affects the susceptibility to [Cisplatin co-treated with Fluorouracil] (PMID 15173087)
- ERCC2 gene polymorphism affects the susceptibility to [Fluorouracil co-treated with Oxaliplatin] (PMID 15213713)
- ERCC2 gene SNP affects the susceptibility to [Fluorouracil co-treated with Leucovorin co-treated with Oxaliplatin] (PMID 17401013)
- ESPL1 protein affects the susceptibility to Fluorouracil (PMID 15548681)
- TP53 protein affects the reaction [Fluorouracil results in decreased expression of ETF1 mRNA] (PMID 15016801)
- ETFB protein affects the susceptibility to Fluorouracil (PMID 15548681)
- TP53 protein affects the reaction [Fluorouracil results in decreased expression of ETS1 mRNA] (PMID 15016801)
- Fluorouracil inhibits the reaction [[ETV2 protein co-treated with GATA2 protein] results in increased expression of SPN mRNA] (PMID 31404653)
- Fluorouracil inhibits the reaction [[ETV2 protein co-treated with GATA2 protein] results in increased expression of SPN protein] (PMID 31404653)
- EXOSC10 protein affects the susceptibility to Fluorouracil (PMID 18567802)
- F12 protein affects the susceptibility to Fluorouracil (PMID 15352031)
- F3 affects the susceptibility to Fluorouracil (PMID 15067352)
- F8 mRNA results in increased susceptibility to [Leucovorin co-treated with Fluorouracil co-treated with Irinotecan] (PMID 17327601)
- FADS1 protein affects the susceptibility to Fluorouracil (PMID 16217747)
- TP53 protein affects the reaction [Fluorouracil results in decreased expression of FAH mRNA] (PMID 15016801)
- TP53 protein affects the reaction [Fluorouracil results in decreased expression of FAM107B mRNA] (PMID 15016801)
- FAM171A1 protein affects the susceptibility to Fluorouracil (PMID 16217747)
- FAM234B mRNA affects the susceptibility to [Paclitaxel co-treated with Fluorouracil co-treated with Doxorubicin co-treated with Cyclophosphamide] (PMID 16896004)
- FANCG affects the susceptibility to Fluorouracil (PMID 15067352)
- FANCG protein affects the susceptibility to Fluorouracil (PMID 15548681)
- FANCI protein affects the susceptibility to Fluorouracil (PMID 15548681)
- [Docosahexaenoic Acids co-treated with Fluorouracil] results in decreased expression of FAS mRNA (PMID 19015929)
- [Fluorouracil co-treated with RNF34 protein] results in increased expression of FAS protein (PMID 16596200)
- N(1),N(11)-diethylnorspermine promotes the reaction [Fluorouracil results in increased expression of FAS protein] (PMID 15546879)
- TP53 protein affects the reaction [Fluorouracil results in increased expression of FAS mRNA] (PMID 15016801)
- TP53 protein affects the reaction [Fluorouracil results in increased expression of FAS protein] (PMID 15161716)
- TP53 protein promotes the reaction [Fluorouracil results in increased expression of FAS protein] (PMID 15546879, 17982676)
- TP53 protein promotes the reaction [N(1),N(11)-diethylnorspermine promotes the reaction [Fluorouracil results in increased expression of FAS protein]] (PMID 15546879)
- TP53 protein affects the reaction [Fluorouracil results in increased expression of FDXR mRNA] (PMID 15016801)
- TP53 protein promotes the reaction [Fluorouracil results in increased expression of FDXR mRNA] (PMID 17982676, 22966307)
- TP53 protein promotes the reaction [Fluorouracil results in increased expression of FDXR protein] (PMID 22966307)
- FEN1 affects the susceptibility to Fluorouracil (PMID 15067352)
- FERMT2 protein affects the susceptibility to Fluorouracil (PMID 16217747)
- FGD6 protein affects the susceptibility to Fluorouracil (PMID 16217747)
- FGF7 protein results in decreased susceptibility to Fluorouracil (PMID 18575591)
- FGF7 results in decreased susceptibility to Fluorouracil (PMID 18575591)
- FGFR2 inhibits the reaction [FGF7 results in decreased susceptibility to Fluorouracil] (PMID 18575591)
- FGFR2 protein alternative form inhibits the reaction [FGF7 protein results in decreased susceptibility to Fluorouracil] (PMID 18575591)
- FGG protein affects the susceptibility to Fluorouracil (PMID 16217747)
- FHL2 protein affects the susceptibility to Fluorouracil (PMID 16217747)
- FILIP1L protein affects the susceptibility to Fluorouracil (PMID 15352031)
- FKBP11 protein affects the susceptibility to Fluorouracil (PMID 16217747)
- FKBP1B protein affects the susceptibility to Fluorouracil (PMID 16217747)
- TP53 protein affects the reaction [Fluorouracil results in decreased expression of FKBP5 mRNA] (PMID 15016801)
- FLRT2 protein affects the susceptibility to Fluorouracil (PMID 16217747)
- TP53 protein affects the reaction [Fluorouracil results in increased expression of FMOD mRNA] (PMID 15016801)
- FNBP1 protein affects the susceptibility to Fluorouracil (PMID 16217747)
- FNDC3B protein affects the susceptibility to Fluorouracil (PMID 16217747)
- FOXN3 protein affects the susceptibility to Fluorouracil (PMID 15352031)
- FOXO3 affects the susceptibility to Fluorouracil (PMID 15067352)
- FPGS protein results in increased susceptibility to Fluorouracil (PMID 15542523)
- FTLP3 protein affects the susceptibility to Fluorouracil (PMID 16217747)
- FUT1 protein affects the susceptibility to Fluorouracil (PMID 15649251)
- FYN protein affects the susceptibility to Fluorouracil (PMID 16217747)
- FZD2 protein affects the susceptibility to Fluorouracil (PMID 16217747)
- G0S2 protein affects the susceptibility to Fluorouracil (PMID 15352031)
- GADD45A affects the susceptibility to Fluorouracil (PMID 15067352)
- GADD45A protein results in increased susceptibility to Fluorouracil (PMID 19003803)
- TP53 protein affects the reaction [Fluorouracil results in increased expression of GADD45A mRNA] (PMID 15016801)
- TP53 protein promotes the reaction [Fluorouracil results in increased expression of GADD45A mRNA] (PMID 17982676)
- GADD45B protein results in decreased susceptibility to Fluorouracil (PMID 17711513)
- IFNG protein inhibits the reaction [GADD45B protein results in decreased susceptibility to Fluorouracil] (PMID 17711513)
- GALNT3 protein affects the susceptibility to Fluorouracil (PMID 16217747)
- GAMT mRNA affects the susceptibility to [Paclitaxel co-treated with Fluorouracil co-treated with Doxorubicin co-treated with Cyclophosphamide] (PMID 16896004)
- GAMT protein affects the susceptibility to Fluorouracil (PMID 15352031)
- TP53 protein affects the reaction [Fluorouracil results in decreased expression of GAMT mRNA] (PMID 15016801)
- GCLM protein affects the susceptibility to Fluorouracil (PMID 16217747)
- TP53 protein affects the reaction [Fluorouracil results in decreased expression of GCSH mRNA] (PMID 15016801)
- TP53 protein affects the reaction [Fluorouracil results in decreased expression of GDF1 mRNA] (PMID 15016801)
- TP53 protein affects the reaction [Fluorouracil results in increased expression of GDF15 mRNA] (PMID 15016801)
- GFRA1 mRNA affects the susceptibility to [Paclitaxel co-treated with Fluorouracil co-treated with Doxorubicin co-treated with Cyclophosphamide] (PMID 16896004)
- GJA1 protein affects the susceptibility to Fluorouracil (PMID 16217747)
- TP53 protein affects the reaction [Fluorouracil results in increased expression of GJC1 mRNA] (PMID 15016801)
- GLA protein affects the susceptibility to Fluorouracil (PMID 16217747)
- GLI1 protein inhibits the reaction [Fluorouracil affects the localization of PTCH1 protein] (PMID 18776995)
- GNE protein affects the susceptibility to Fluorouracil (PMID 15352031)
- GOLGA8A mRNA results in increased susceptibility to [Leucovorin co-treated with Fluorouracil co-treated with Irinotecan] (PMID 17327601)
- GOLPH3 protein results in increased susceptibility to Fluorouracil (PMID 38828452)
- GPR35 protein affects the susceptibility to Fluorouracil (PMID 15331170)
- TP53 protein promotes the reaction [Fluorouracil results in increased expression of GPX1 mRNA] (PMID 17982676)
- TP53 protein affects the reaction [Fluorouracil results in decreased expression of GPX2 mRNA] (PMID 15016801)
- TP73 protein promotes the reaction [Fluorouracil results in increased expression of GRAMD4 mRNA] (PMID 21127500)
- TP53 protein affects the reaction [Fluorouracil results in decreased expression of GSPT1 mRNA] (PMID 15016801)
- GSTA4 protein affects the susceptibility to Fluorouracil (PMID 16217747)
- [[Chlorpyrifos co-treated with decamethrin co-treated with polymarcine co-treated with Glyphosate] results in decreased susceptibility to Fluorouracil] which results in increased expression of GSTM1 mRNA (PMID 32800223)
- [Cisplatin co-treated with Fluorouracil] results in decreased expression of GSTP1 mRNA (PMID 15737843)
- GSTP1 gene polymorphism affects the susceptibility to [Fluorouracil co-treated with Oxaliplatin] (PMID 15213713)
- GSTP1 gene polymorphism results in decreased susceptibility to [Fluorouracil co-treated with Cisplatin] (PMID 16622263)
- GTPBP4 protein affects the susceptibility to Fluorouracil (PMID 16217747)
- TP53 protein affects the reaction [Fluorouracil results in decreased expression of GYG2 mRNA] (PMID 15016801)
- benzyloxycarbonyl-valyl-alanyl-aspartic acid analog inhibits the reaction [[Fluorouracil co-treated with olaparib] results in increased phosphorylation of H2AX protein] (PMID 26544897)
- [Fluorouracil co-treated with olaparib] results in increased phosphorylation of H2AX protein (PMID 26544897)
- [S100A11 mutant form results in increased susceptibility to Fluorouracil] which results in increased expression of H2AX protein (PMID 25940438)
- TP53 gene mutant form affects the reaction [benzyloxycarbonyl-valyl-alanyl-aspartic acid analog inhibits the reaction [[Fluorouracil co-treated with olaparib] results in increased phosphorylation of H2AX protein]] (PMID 26544897)
- TP53 protein affects the reaction [Fluorouracil results in decreased expression of H2AX mRNA] (PMID 15016801)
- H2BC12 protein affects the susceptibility to Fluorouracil (PMID 15352031, 16217747)
- TP53 protein affects the reaction [Fluorouracil results in decreased expression of H4C2 mRNA] (PMID 15016801)
- HACD1 protein affects the susceptibility to Fluorouracil (PMID 16217747)
- TP53 protein affects the reaction [Fluorouracil results in decreased expression of HAND1 mRNA] (PMID 15016801)
- TP53 protein affects the reaction [Fluorouracil results in decreased expression of HBA1 mRNA] (PMID 15016801)
- HBE1 protein affects the susceptibility to Fluorouracil (PMID 15352031)
- HDAC2 protein results in increased susceptibility to Fluorouracil (PMID 35608750)
- TP53 protein affects the reaction [Fluorouracil results in decreased expression of HDGFL3 mRNA] (PMID 15016801)
- TP53 protein affects the reaction [Fluorouracil results in decreased expression of HERPUD1 mRNA] (PMID 15016801)
- HEXO1 protein affects the susceptibility to Fluorouracil (PMID 16477629)
- HIC2 protein affects the susceptibility to Fluorouracil (PMID 16217747)
- Acetylcysteine inhibits the reaction [Fluorouracil affects the localization of HIF1A protein] (PMID 17066447)
- Cyclosporine inhibits the reaction [HIF1A protein results in decreased uptake of Fluorouracil] (PMID 17066447)
- HIF1A protein affects the susceptibility to Fluorouracil (PMID 16628086)
- HIF1A protein results in decreased uptake of Fluorouracil (PMID 17066447)
- HIF1A results in decreased susceptibility to Fluorouracil (PMID 17219956)
- HK2 protein affects the susceptibility to Fluorouracil (PMID 18772588)
- HMCES protein affects the susceptibility to Fluorouracil (PMID 15548681)
- TP53 protein affects the reaction [Fluorouracil results in decreased expression of HMG1 mRNA] (PMID 15016801)
- TP53 protein affects the reaction [Fluorouracil results in decreased expression of HMMR mRNA] (PMID 15016801)
